EC 3.6.1.1: inorganic diphosphatase (BRENDA) (part 12 of 17)
Reaction: diphosphate + H2O = 2 phosphate

Variants (continued):
- E45Q (significant decrease in the nucleoside triphosphate pyrophosphohydrolase activity and concomitant increases in the pyrophosphatase activity); Thermotoga maritima [Zhang 2003]
- E47A (site-directed mutagenesis, inactive mutant); Bacteroides thetaiotaomicron [Huang 2011]
- E47D (site-directed mutagenesis, inactive mutant); Bacteroides thetaiotaomicron [Huang 2011]
- E47N (site-directed mutagenesis, inactive mutant); Bacteroides thetaiotaomicron [Huang 2011]
- E47Q (site-directed mutagenesis, altered kinetics compared to the wild-type enzyme); Bacteroides thetaiotaomicron [Huang 2011]
- E48D (site-directed mutagenesis, crystal structure determination with bound phosphate and Mg2+, and comparison to the wild-type enzyme structure); Saccharomyces cerevisiae [Oksanen 2007]
- E61Q (significant decrease in the nucleoside triphosphate pyrophosphohydrolase activity and concomitant increases in the pyrophosphatase activity); Thermotoga maritima [Zhang 2003]
- F224A (site-directed mutagenesis, the mutant shows slightly increased activity compared to the wild-type enzyme); Vigna radiata [Van 2005]
- F240A (site-directed mutagenesis, the mutant shows reduced activity compared to the wild-type enzyme); Vigna radiata [Van 2005]
- G119A (the mutant shows less than 50% activity towards diphosphate and increased activity towards ATP compared to the wild type enzyme); Thermococcus onnurineus [Lee 2009a]
- G119S (the mutant shows about 140% activity towards diphosphate and increased activity towards ATP and dATP compared to the wild type enzyme); Thermococcus onnurineus [Lee 2009a]
- G163A (mutant enzyme shows 3.1% of wild-type pyrophosphatase activity); Sulfurisphaera tokodaii [Manabe 2011]
- G190A (site-directed mutagenesis, the mutant shows altered kinetic parameters and reduced activity compared to the wild-type enzyme); Streptococcus gordonii [Ilias 2006]
- G190W (site-directed mutagenesis, the mutant shows altered kinetic parameters and reduced activity compared to the wild-type enzyme); Streptococcus gordonii [Ilias 2006]
- G221A (site-directed mutagenesis, the mutant shows slightly reduced activity compared to the wild-type enzyme); Vigna radiata [Van 2005]
- G222A (site-directed mutagenesis, the mutant shows slightly reduced activity compared to the wild-type enzyme); Vigna radiata [Van 2005]
- G229A (site-directed mutagenesis, the mutant shows 50% reduced activity compared to the wild-type enzyme); Vigna radiata [Van 2005]
- G231A (site-directed mutagenesis, the mutant shows 50% reduced activity compared to the wild-type enzyme); Vigna radiata [Van 2005]
- G233A (site-directed mutagenesis, the mutant shows slightly reduced activity compared to the wild-type enzyme); Vigna radiata [Van 2005]
- G234A (site-directed mutagenesis, the mutant shows slightly reduced activity compared to the wild-type enzyme); Vigna radiata [Van 2005]
- G241A (site-directed mutagenesis, the mutant shows slightly reduced activity compared to the wild-type enzyme); Vigna radiata [Van 2005]
- H110Q (catalytic activity unchanged compared to wild type enzyme); Escherichia coli [Baykov 1995]
- H119Q (catalytic activity unchanged compared to wild type enzyme); Escherichia coli [Baykov 1995]
- H125A (mutant enzyme shows 7.5% of wild-type pyrophosphatase activity); Sulfurisphaera tokodaii [Manabe 2011]
- H136Q (increased metal binding affinity); Escherichia coli [Hyytiae 2001]
- H136Q (variant can be dissociated in trimers, hydrolytic activity 225% of wild-type enzyme); Escherichia coli [Baykov 1995]
- H140Q (variant can be dissociated in trimers, hydrolytic activity 110% of wild-type enzyme); Escherichia coli [Baykov 1995]
- H165A (mutant enzyme shows 0.4% of wild-type pyrophosphatase activity); Sulfurisphaera tokodaii [Manabe 2011]
- H23A (site-directed mutagenesis, altered kinetics compared to the wild-type enzyme); Bacteroides thetaiotaomicron [Huang 2011]
- H60Q (catalytic activity unchanged compared to wild type enzyme); Escherichia coli [Baykov 1995]
- H98Q (the mutant shows highly reduced activity compared to the wild-type enzyme, crystal structure determination and comparison of substrate/inhibitor binding to the wild-type enzyme); Bacillus subtilis [Fabrichniy 2007]
- I227A (site-directed mutagenesis, the mutant shows slightly reduced activity compared to the wild-type enzyme); Vigna radiata [Van 2005]
- I259D (site-directed mutagenesis, almost inactive mutant); Streptococcus gordonii [Ilias 2011]
- I259E (site-directed mutagenesis, almost inactive mutant); Streptococcus gordonii [Ilias 2011]
- I259V (site-directed mutagenesis, the mutant shows 20% reduced activity compared to the wild-type enzyme); Streptococcus gordonii [Ilias 2011]
- I260D (site-directed mutagenesis, the mutant shows 86% reduced activity compared to the wild-type enzyme); Streptococcus gordonii [Ilias 2011]
- I260E (site-directed mutagenesis, the mutant shows 89% reduced activity compared to the wild-type enzyme); Streptococcus gordonii [Ilias 2011]
- I260V (site-directed mutagenesis, the mutant shows 20% increased activity compared to the wild-type enzyme, the mutant is activable by NaF in contrast to the wild-type enzyme); Streptococcus gordonii [Ilias 2011]
- K103A (site-directed mutagenesis, inactive mutant); Helicobacter pylori [Lee 2007]
- K112Q (site-directed mutagenesis, the mutant shows a decrease in affinity to the effector site and, as a consequence, kinetics of substrate hydrolysis that do not obey the Michaelis-Menten equation); Escherichia coli [Sitnik 2007]
- K112Q (site-directed mutagenesis, the mutant shows altered kinetics and reduced activity compared to the wild-type enzyme); Escherichia coli [Rodina 2007a]
- K112Q/K115A (site-directed mutagenesis, the mutant shows altered kinetics and reduced activity compared to the wild-type enzyme); Escherichia coli [Rodina 2007a]
- K112Q/K148Q (site-directed mutagenesis, the mutant shows altered kinetics and reduced activity compared to the wild-type enzyme); Escherichia coli [Rodina 2007a]
- K115A (site-directed mutagenesis, the mutant shows a decrease in affinity to the effector site and, as a consequence, kinetics of substrate hydrolysis that do not obey the Michaelis-Menten equation); Escherichia coli [Sitnik 2007]
- K115A (site-directed mutagenesis, the mutant shows altered kinetics compared to the wild-type enzyme); Escherichia coli [Rodina 2007a]
- K118A (significant decrease in the nucleoside triphosphate pyrophosphohydrolase activity and concomitant increases in the pyrophosphatase activity); Thermotoga maritima [Zhang 2003]
- K136R (site-directed mutagenesis, the mutant shows a 40fold increased Km for diphosphate compared to wild-type); Plasmodium falciparum [Jamwal 2017]
- K147A (site-directed mutagenesis, inactive mutant); Bacteroides thetaiotaomicron [Huang 2011]
- K148Q (site-directed mutagenesis, the mutant shows a decrease in affinity to the effector site and, as a consequence, kinetics of substrate hydrolysis that do not obey the Michaelis-Menten equation); Escherichia coli [Sitnik 2007]
- K148Q (site-directed mutagenesis, the mutant shows altered kinetics compared to the wild-type enzyme); Escherichia coli [Rodina 2007a]
- K193R (decrease in activity); Saccharomyces cerevisiae [Zyryanov 2002]
- K29R (strongly decreased affinity for diphosphate); Escherichia coli [Hyytiae 2001]
- K56R (large decrease in activity); Saccharomyces cerevisiae [Zyryanov 2002]
- K79A (site-directed mutagenesis, inactive mutant); Bacteroides thetaiotaomicron [Huang 2011]
- L223A (site-directed mutagenesis, the mutant shows slightly increased activity compared to the wild-type enzyme); Vigna radiata [Van 2005]
- L232A (site-directed mutagenesis, the mutant shows reduced activity compared to the wild-type enzyme); Vigna radiata [Van 2005]
- L239A (site-directed mutagenesis, the mutant shows slightly reduced activity compared to the wild-type enzyme); Vigna radiata [Van 2005]
- M20A (site-directed mutagenesis, altered kinetics compared to the wild-type enzyme); Bacteroides thetaiotaomicron [Huang 2011]
- M20K (site-directed mutagenesis, altered kinetics compared to the wild-type enzyme); Bacteroides thetaiotaomicron [Huang 2011]
- M20L (site-directed mutagenesis, altered kinetics compared to the wild-type enzyme); Bacteroides thetaiotaomicron [Huang 2011]
- M237A (site-directed mutagenesis, the mutant shows reduced activity compared to the wild-type enzyme); Vigna radiata [Van 2005]
- N172A (site-directed mutagenesis, altered kinetics compared to the wild-type enzyme); Bacteroides thetaiotaomicron [Huang 2011]
- N312S (site-directed mutagenesis, the mutant shows altered Mg2+ dependence and kinetics compared to wild-type. The N312S substitution in dhPPase abolishes kinetic cooperativity and reverses the effect of Ap4A on it. In the presence of 0.05 mMATP and 5 mM Mg2+, the hydrolysis kinetics of N312S-dhPPase remains non-cooperative, the catalytic constant increases 1.5fold, and the average Km value increases about 5.5fold); Desulfitobacterium hafniense [Anashkin 2016]
- P103A (mutant enzyme shows 3.3% of wild-type pyrophosphatase activity); Sulfurisphaera tokodaii [Manabe 2011]
- P122A (mutant enzyme shows 8.0% of wild-type pyrophosphatase activity); Sulfurisphaera tokodaii [Manabe 2011]
- P167A (mutant enzyme shows 1.8% of wild-type pyrophosphatase activity); Sulfurisphaera tokodaii [Manabe 2011]
- Q117A (site-directed mutagenesis, inactive mutant); Bacteroides thetaiotaomicron [Huang 2011]
- R158K (site-directed mutagenesis, the mutant shows a moderately altered kcat and Km for diphosphate compared to wild-type); Plasmodium falciparum [Jamwal 2017]
- R159A (mutant enzyme shows 1.1% of wild-type pyrophosphatase activity); Sulfurisphaera tokodaii [Manabe 2011]
- R242A (site-directed mutagenesis, the mutant shows slightly reduced activity compared to the wild-type enzyme); Vigna radiata [Van 2005]
- R276A (site-directed mutagenesis, the mutant retains about 50% catalytic efficiency compared to wild-type, negative co-operativity is retained in the R276A variant in the presence of mononucleotides but is reversed by diadenosine tetraphosphate. The R276A substitution abolishes activation by ATP and diadenosine tetraphosphate, while preserving the ability to bind them); Desulfitobacterium hafniense [Anashkin 2019]
- R276E (site-directed mutagenesis, the mutant retains about 50% catalytic efficiency and exhibits reduced kinetic cooperativity compared to wild-type); Desulfitobacterium hafniense [Anashkin 2019]
- R276K (site-directed mutagenesis, the mutant retains about 50% catalytic efficiency and exhibits reduced kinetic cooperativity compared to wild-type); Desulfitobacterium hafniense [Anashkin 2019]
- R295A (inactive); Staphylococcus aureus [Gajadeera 2015]
- R43K (strongly decreased affinity for diphosphate); Escherichia coli [Hyytiae 2001]
- R43Q (site-directed mutagenesis, crystal structure determination and analysis and comparison to the wild-type structure); Escherichia coli [Samygina 2007]
- R43Q (site-directed mutagenesis, the mutant shows a decrease in affinity to the effector site and, as a consequence, kinetics of substrate hydrolysis that do not obey the Michaelis-Menten equation); Escherichia coli [Sitnik 2007]
- R43Q (site-directed mutagenesis, the mutant shows altered kinetics compared to the wild-type enzyme); Escherichia coli [Rodina 2007a]
- R49A (site-directed mutagenesis, inactive mutant); Bacteroides thetaiotaomicron [Huang 2011]
- R78K (increased activity); Saccharomyces cerevisiae [Zyryanov 2002]
- R97A/R98A (significant decrease in the nucleoside triphosphate pyrophosphohydrolase activity and concomitant increases in the pyrophosphatase activity); Thermotoga maritima [Zhang 2003]
- S115A (site-directed mutagenesis, altered kinetics compared to the wild-type enzyme); Bacteroides thetaiotaomicron [Huang 2011]
- S123A (mutant enzyme shows 16% of wild-type pyrophosphatase activity); Sulfurisphaera tokodaii [Manabe 2011]
- S158A (mutant enzyme shows 2.0% of wild-type pyrophosphatase activity); Sulfurisphaera tokodaii [Manabe 2011]
- S19A (site-directed mutagenesis, inactive mutant); Bacteroides thetaiotaomicron [Huang 2011]
- S213N (site-directed mutagenesis, the substitution confers significant negative cooperativity on the enzyme, decreasing the Hill coefficient to 0.7, and the Km2/Km1 ratio increases to approximately 13 over the entire range of Mg2+ concentrations. The catalytic constant decreases by a factor of 4.5 upon Ser213 replacement); Ethanoligenens harbinense [Anashkin 2016]
- S235A (site-directed mutagenesis, the mutant shows slightly reduced activity compared to the wild-type enzyme); Vigna radiata [Van 2005]
- S236A (site-directed mutagenesis, the mutant shows slightly reduced activity compared to the wild-type enzyme); Vigna radiata [Van 2005]
- S80A (site-directed mutagenesis, altered kinetics compared to the wild-type enzyme); Bacteroides thetaiotaomicron [Huang 2011]
- T113A (site-directed mutagenesis, altered kinetics compared to the wild-type enzyme); Bacteroides thetaiotaomicron [Huang 2011]
- T191G (site-directed mutagenesis, the mutant shows altered kinetic parameters and reduced activity compared to the wild-type enzyme); Streptococcus gordonii [Ilias 2006]
- T228A (site-directed mutagenesis, the mutant shows slightly increased activity compared to the wild-type enzyme); Vigna radiata [Van 2005]
- T50A (site-directed mutagenesis, altered kinetics compared to the wild-type enzyme); Bacteroides thetaiotaomicron [Huang 2011]
- Y117F (same activity compared to wild type, thermostability as wild type); Escherichia coli [Lahti 1991]
- Y140F (site-directed mutagenesis, the mutant shows 78% reduced activity compared to the wild-type enzyme); Helicobacter pylori [Lee 2007]
- Y141F (22% relative activity compared to wild type enzyme, decreased thermostability compared to wild type); Escherichia coli [Lahti 1991]
- Y169A (site-directed mutagenesis of the CBS domain residue, the mutant shows altered kinetics with adenine nucleotides compared to the wild-type enzyme); Moorella thermoacetica [Jaemsen 2007]
- Y16F (same activity compared to wild type, thermostability as wild type); Escherichia coli [Lahti 1991]
- Y230A (site-directed mutagenesis, the mutant shows highly reduced activity compared to the wild-type enzyme); Vigna radiata [Van 2005]
- Y30F (same activity compared to wild type, thermostability as wild type); Escherichia coli [Lahti 1991]
- Y51F (64% relative activity compared to wild type enzyme, thermostability as wild type); Escherichia coli [Lahti 1991]
- Y55F (7% relative activity compared to wild type enzyme, conformational change, thermostability as wild type); Escherichia coli [Lahti 1991]
- Y55F (increased metal binding affinity); Escherichia coli [Hyytiae 2001]
- Y55F (site-directed mutagenesis, the active site residue mutation does only marginally influence the pH-dependence of fluoride inhibition); Escherichia coli [Samygina 2007]
- Y55F (strongly decreased affinity for diphosphate); Escherichia coli [Hyytiae 2001]
- Y57F (same activity compared to wild type, thermostability as wild type); Escherichia coli [Lahti 1991]
- Y76F (site-directed mutagenesis, inactive mutant); Bacteroides thetaiotaomicron [Huang 2011]
- Y77F (same activity compared to wild type, thermostability as wild type); Escherichia coli [Lahti 1991]
- Y93F (large decrease in activity); Saccharomyces cerevisiae [Zyryanov 2002]
- Y93F (site-directed mutagenesis, the mutation affects metal binding and the hydrogen bonding network in the active, crystal structure determination with bound phosphate and Mg2+, and comparison to the wild-type enzyme structure); Saccharomyces cerevisiae [Oksanen 2007]

Subunits:
- B-cell epitope mapping of the recombinant enzyme, epitopes are spread across the whole enzyme molecule; Ascaris suum [Islam 2005]
- ThPP1 gene exhibits a typical structural characteristic of PPase family. ThPP1 protein is a hydrolase with the sites of metal binding protein, but having a tight single domain without the transmembrane structure; Eutrema halophilum [He 2017]
- analysis of amino acid composition and comparison with Escherichia coli, saccharomyces cerevisiae and Bacillus sp. enzymes; Sulfolobus acidocaldarius [Wakagi 1992]
- circular dichroism spectrum, secondary structure of isozymes, overview; Arabidopsis thaliana [Navarro-De la Sancha 2007]
- enzyme PfPPase exists predominantly as a dimer in solution with a minor tetrameric peak. PfPPase low complexity asparagine-rich N-terminal region mediates its dimerization. Structure comparisons of the enzyme from Plasmodium falciparum (PfPPase) and Toxoplasma gondii (TgPPase), overview; Plasmodium falciparum [Jamwal 2017]
- peptide mass fingerprint analysis of isozyme sPPase-I; Chlamydomonas reinhardtii [Gomez-Garcia 2006]
- peptide mass fingerprint analysis of isozyme sPPase-II; Chlamydomonas reinhardtii [Gomez-Garcia 2006]
- structural basis for the high thermostability; Pyrococcus horikoshii [Liu 2004b]
- structure analysis, PPase comprises three alpha-helices and nine beta-strands and folds as a barrel structure, it forms a hexamer in both the solution and crystal states, and each monomer has its own PPi-binding site; Helicobacter pylori [Chao 2006]
- structure comparison of family I enzymes, overview; Mycobacterium tuberculosis [Benini 2011]
- structure modeling and structure-function analysis, overview. BT2127 conserves the His23-Lys79 diad, and in both the cap-open and -closed conformations, the Asp13 side chain is in the same conformation, engaged in a hydrogen bond with linker residue Ser15; Bacteroides thetaiotaomicron [Huang 2011]
- the free N- and C-terminal domains do not interact productively, when mixed together, the interdomain region has the function of a mechanical hinge, structure modelling; Streptococcus gordonii [Ilias 2006]
- the hinge region plays an important role in opening and closing of the active site between the N- and C-terminal domains of PPase. Family II PPases are dimer under physiological conditions with Mn2+ present, and may dissociate into monomers at low enzyme concentration in the absence of Mn2+; Streptococcus gordonii [Ilias 2011]
- three-dimensional homology modeling suggests HvPPA to have an OB fold consisting of a central beta-barrel structure and alpha-helices associated in a beta1-8-alpha1-beta9-alpha2 topology and to homo-oligomerize into a trimer and/or dimer of trimers; Haloferax volcanii [McMillan 2016]
- topology and conformation of the PPA1 subunits, comparison to the enzyme from Arabidospis thaliana; Medicago truncatula [Grzechowiak 2019]
- topology and conformation of the PPA1 subunits, comparison to the enzyme from Medicago truncatula. The N-terminal peptide of immature AtPPA1 is mostly disordered; Arabidopsis thaliana [Grzechowiak 2019]
- trimers, dimers and monomers can be obtained using isopropanol and weak acid, all forms are catalytically active with lowest activity for the monomer; Escherichia coli [Vainonen 2002]
- x * 19365, calculated; Sulfolobus acidocaldarius [Hansen 1999]
- x * 19435, calculated; Sulfolobus sp. [Wakagi 1998]
- x * 20000, calculated from amino acid sequence; Escherichia coli [Kohn 2012]
- x * 20850, calculated from amino acid sequence; Thermococcus thioreducens [Hughes 2012]
- x * 21000, SDS-PAGE; Thermococcus thioreducens [Hughes 2012]
- x * 24400, p26.1a, SDS-PAGE, x * 26500, p26.1b, SDS-PAGE; Papaver rhoeas [de Graaf 2006]
- x * 24484, isozyme PPa1, DNA sequence calculation, x * 24576, isozyme PPa4, DNA sequence calculation; Arabidopsis thaliana [Navarro-De la Sancha 2007]
- x * 24500, recombinant enzyme, SDS-PAGE, x * 20833, amino acid sequence calculation; Pyrococcus horikoshii [Jeon 2005]
- x * 32000, calculated from amino acid sequence; Sus scrofa, Homo sapiens, Mus musculus, Bos taurus [Yi 2012]
- x * 33000, recombinant enzyme, SDS-PAGE; Rattus norvegicus [Panda 2007b]
- x * 33500, about, sequence calculation; Eutrema halophilum [He 2017]
- x * 34000, SDS-PAGE; Shewanella sp. [Ginting 2014a]
- x * 36000, SDS-PAGE; Gallus gallus [Tezuka 2015]
- x * 37000, SDS-PAGE; Thermococcus onnurineus [Lee 2009b]
- x * 45000, His-tagged enzyme, SDS-PAGE; Trypanosoma cruzi [Galizzi 2013]
- x * 47900, calculated from amino acid sequence; Trypanosoma cruzi [Galizzi 2013]
- dimer (1 x * 27000 + 1 * 57000, recombinant mutant I259V, native PAGE in absence of Mn2+, 1 * 32000 + 1 x 62000, recombinant wild-type enzyme, native PAGE in absence of Mn2+); Streptococcus gordonii [Ilias 2011]
- dimer (2 * 20000, SDS-PAGE); Homo sapiens [Thuillier 1978]
- dimer (2 * 25000, SDS-PAGE); Hypophthalmichthys nobilis [Gao 2008]
- dimer (2 * 30000-33000); Rattus norvegicus [Yoshida 1982]
- dimer (2 * 32000, SDS-PAGE); Rhodopseudomonas palustris [Schwarm 1986]
- dimer (2 * 32042, amino acid sequence); Saccharomyces cerevisiae [Cooperman 1982, Cohen 1978]
- dimer (2 * 33000, SDS-PAGE); Sus scrofa, Bos taurus [Hachimori 1983, Hiraishi 1997]
- dimer (2 * 33407, mass spectrometry); Streptococcus gordonii [Ilias 2006]
- dimer (2 * 34000, dimer when inactive); Bacillus subtilis [Kuhn 1998]
- dimer (2 * 35000); Saccharomyces cerevisiae [Butler 1971]
- dimer (2 * 35000, SDS-PAGE); Oryctolagus cuniculus [Morita 1978]
- dimer (2 * 45000, recombinant enzyme, SDS-PAGE); Plasmodium falciparum [Jamwal 2017]
- dimer (2 * 70000, SDS-PAGE); Geobacillus stearothermophilus [Hachimori 1975]
- dimer (2 * ?); Saccharomyces cerevisiae [Yano 1975, Bunick 1974]
- dimer (TgPPase forms dimers in solution and in the crystal. Structure comparisons of the enzyme from Plasmodium falciparum (PfPPase) and Toxoplasma gondii (TgPPase), overview); Toxoplasma gondii [Jamwal 2017]
- dimer (an active dimer can be obtained using 20% isopropanol from the native hexamer); Escherichia coli [Vainonen 2003]
- dimer (each subunit of dimeric canonical Family II PPases is formed by two domains connected by a flexible linker, with the active site located between the domains. Canonical Family II PPases structures, domain structures, overview); Streptococcus gordonii, Bacillus subtilis, Staphylococcus aureus, Desulfitobacterium hafniense, Streptococcus agalactiae [Baykov 2017]
- dimer (each subunit of dimeric canonical Family II PPases is formed by two domains connected by a flexible linker, with the active site located between the domains. Canonical Family II PPases structures, domain structures, overview. The isolated regulatory part (residues 66-306) of Clostridium perfringens CBS-PPase, comprised of two CBS domains and one DRTGG domain, dimerizes by forming CBS1-CBS1', CBS2-CBS2', and DRTGG-DRTGG' contacts. Two interacting pairs of CBS domains (Bateman modules) form a disk-like structure (CBS module), characteristic of CBS domain-containing proteins); Clostridium perfringens [Baykov 2017]
- dimer (the enzyme CBS-PPase contains cystathionine beta-synthase domains); Moorella thermoacetica [Jaemsen 2007]
- dimer (the enzyme structure consists of two domains, comprising residues 1-191 and 198-311, respectively, with the active site located between them, overview); Streptococcus agalactiae [Rantanen 2007]
- dimer (the homodimer contains several transmembrane segments, the conserved transmembrane segment 5 at the N-terminal side near the putative substrate binding loop contains the GYG motif which is important in maintaining structure and function of the enzyme, overview); Vigna radiata [Van 2005]
- dodecamer (12 * 20000); Blastochloris viridis [Gomez-Garcia 2007]
- hexamer; Escherichia coli, Vibrio cholerae serotype O1 [Sitnik 2007, Rodina 2009]

References:
[Schwarm 1986] Schwarm, H.M.; Vigenschow, H.; Knobloch, K. Purification and properties of a soluble inorganic pyrophosphatase from Rhodopseudomonas palustris (1986), Biol. Chem. Hoppe-Seyler, 367, 119-126.
[Hachimori 1983] Hachimori, A.; Fujii, T.; Ohki, K.; IIisuka, E. Purification and properties of inorganic pyrophosphatase from porcine brain (1983), J. Biochem., 93, 257-264.
[Cooperman 1982] Cooperman, B.S. The mechanism of action of yeast inorganic pyrophosphatase (1982), Methods Enzymol., 87, 526-548.
[Yoshida 1982] Yoshida, C.; Shah, H.; Weinhouse, S. Purification and properties of inorganic pyrophosphatase of rat liver and hepatoma 3924A (1982), Cancer Res., 42, 3526-3531.
[Thuillier 1978] Thuillier, L. Purification and kinetic properties of human erythrocyte Mg2+-dependent inorganic pyrophosphatase (1978), Biochim. Biophys. Acta, 524, 198-206.
[Morita 1978] Morita, J.; Yasui, T. Purification and some properties of a neutral muscle pyrophosphatase (1978), J. Biochem., 83, 719-726.
[Yano 1975] Yano, Y.; Irie, M. Renaturation of yeast inorganic pyrophosphatase denatured in urea and guanidine hydrochloride (1975), J. Biochem., 78, 1001-1011.
[Hachimori 1975] Hachimori, A.; Takeda, A.; Kaibuchi, M.; Ohkawara, N.; Samejima, T. Purification and characterization of inorganic pyrophosphatase from Bacillus stearothermophilus (1975), J. Biochem., 77, 1177-1183.
[Bunick 1974] Bunick, G.; McKenna, G.P.; Colton, R.; Voet, D. The x-ray structure of yeast inorganic pyrophosphatase. Crystal properties (1974), J. Biol. Chem., 249, 4647-4649.
[Butler 1971] Butler, L.G. Yeast and other inorganic pyrophosphatases (1971), The Enzymes, 3rd Ed. (Boyer, P. D. , ed. ), 4, 529-541.
[Cohen 1978] Cohen, S.A.; Sterner, R.; Keim, P.S.; Heinrickson, R.L. Covalent structural analysis of yeast inorganic pyrophosphatase (1978), J. Biol. Chem., 253, 889.
[Kuhn 1998] Kuhn, N.J.; Ward, S. Purification, properties, and multiple forma of a manganese-activated inorganic pyrophosphatase from Bacillus subtilis (1998), Arch. Biochem. Biophys., 354, 47-56.
[Baykov 1995] Baykov, A.A.; Dudarenkov, V.Y.; Käpylä, J.; Salminen, T.; Hyytiä, T.; Kasho, V.N.; Husgafvel, S.; Cooperman, B.S.; Goldman, A.; Lahti, R. Dissociation of hexameric Escherichia coli inorganic pyrophosphatase into trimers on His-136 -> Gln or His-140 -> substitution and its effect on enzyme catalytic activities (1995), J. Biol. Chem., 270, 30804-30812.
[Hiraishi 1997] Hiraishi, H.; Ohmagari, T.; Otsuka, Y.; Yokoi, F.; Kumon, A. Purification and characterization of hepatic inorganic pyrophosphatase hydrolysing imidodiphosphate (1997), Arch. Biochem. Biophys., 341, 153-159.
[Wakagi 1992] Wakagi, T.; Lee, C.H.; Oshima, T. An extemely stable inorganic pyrophosphatase purified from the cytosol of a thermoacidophilic archaebacterium, Sulfolobus acidcaldarius strain 7 (1992), Biochim. Biophys. Acta, 1120, 289-296.
[Lahti 1991] Lahti, R.; Salminen, T.; Latonen, S.; Heikinheimo, P.; Pohjanoksa, K.; Heinonen, J. Genetic engineering of Escherichia coli inorganic pyrophosphate Tyr55 and Tyr 141 are important for the structural integrity (1991), Eur. J. Biochem., 198, 293-297.
[Zyryanov 2002] Zyryanov, A.B.; Shestakov, A.S.; Lahti, R.; Baykov, A.A. Mechanism by which metal cofactors control substrate specificity in pyrophosphatase (2002), Biochem. J., 367, 901-906.
[Hyytiae 2001] Hyytiae, T.; Halonen, P.; Salminen, A.; Goldman, A.; Lahti, R.; Cooperman, B.S. Ligand binding sites in Escherichia coli inorganic pyrophosphatase: Effects of active site mutations (2001), Biochemistry, 40, 4645-4653.
[Vainonen 2003] Vainonen, Y.P.; Vorobyeva, N.N.; Kurilova, S.A.; Nazarova, T.I.; Rodina, E.V.; Avaeva, S.M. Active dimeric form of inorganic pyrophosphatase from Escherichia coli (2003), Biochemistry, 68, 1195-1199.
[Vainonen 2002] Vainonen, Y.P.; Kurilova, S.A.; Avaeva, S.M. Hexameric, trimeric, dimeric, and monomeric forms of inorganic pyrophosphatase from Escherichia coli (2002), Russ. J. Bioorg. Chem., 28, 385-391.
[Jeon 2005] Jeon, S.J.; Ishikawa, K. Characterization of the family I inorganic pyrophosphatase from Pyrococcus horikoshii OT3 (2005), Archaea, 1, 385-389.
[Gomez-Garcia 2006] Gomez-Garcia, M.R.; Losada, M.; Serrano, A. A novel subfamily of monomeric inorganic pyrophosphatases in photosynthetic eukaryotes (2006), Biochem. J., 395, 211-221.
[Van 2005] Van, R.C.; Pan, Y.J.; Hsu, S.H.; Huang, Y.T.; Hsiao, Y.Y.; Pan, R.L. Role of transmembrane segment 5 of the plant vacuolar H+-pyrophosphatase (2005), Biochim. Biophys. Acta, 1709, 84-94.
[Ilias 2006] Ilias, M.; Young, T.W. Streptococcus gordonii soluble inorganic pyrophosphatase: An important role for the interdomain region in enzyme activity (2006), Biochim. Biophys. Acta, 1764, 1299-1306.
[Liu 2004b] Liu, B.; Bartlam, M.; Gao, R.; Zhou, W.; Pang, H.; Liu, Y.; Feng, Y.; Rao, Z. Crystal structure of the hyperthermophilic inorganic pyrophosphatase from the archaeon Pyrococcus horikoshii (2004), Biophys. J., 86, 420-427.
[Islam 2005] Islam, M.K.; Miyoshi, T.; Yamada, M.; Tsuji, N. Pyrophosphatase of the roundworm Ascaris suum plays an essential role in the worms molting and development (2005), Infect. Immun., 73, 1995-2004.
[Hansen 1999] Hansen, T.; Urbanke, C.; Leppänen, V.M.; Goldman, A.; Brandenburg, K.; Schäfer, G. The extreme thermostable pyrophosphatase from Sulfolobus acidocaldarius: enzymatic and comparative biophysical characterization (1999), Arch. Biochem. Biophys., 363, 135-147.
[Wakagi 1998] Wakagi, T.; Oshima, T.; Imamura, H.; Matsuzawa, H. Cloning of the gene for inorganic pyrophosphatase from a thermoacidophilic archaeon, Sulfolobus sp. strain 7, and overproduction of the enzyme by coexpression of tRNA for arginine rare codon. (1998), Biosci. Biotechnol. Biochem., 62, 2408-2414.
[Rantanen 2007] Rantanen, M.K.; Lehtioe, L.; Rajagopal, L.; Rubens, C.E.; Goldman, A. Structure of the Streptococcus agalactiae family II inorganic pyrophosphatase at 2.80 A resolution (2007), Acta Crystallogr. Sect. D, 63, 738-743.
[Lee 2007] Lee, M.J.; Huang, H.; Lin, W.; Yang, R.R.; Liu, C.L.; Huang, C.Y. Activation of Helicobacter pylori inorganic pyrophosphatase and the importance of Cys16 in thermostability, enzyme activation and quaternary structure (2007), Arch. Microbiol., 188, 473-482.
[Jaemsen 2007] Jaemsen, J.; Tuominen, H.; Salminen, A.; Belogurov, G.A.; Magretova, N.N.; Baykov, A.A.; Lahti, R. A CBS domain-containing pyrophosphatase of Moorella thermoacetica is regulated by adenine nucleotides (2007), Biochem. J., 408, 327-333.
[Oksanen 2007] Oksanen, E.; Ahonen, A.K.; Tuominen, H.; Tuominen, V.; Lahti, R.; Goldman, A.; Heikinheimo, P. A complete structural description of the catalytic cycle of yeast pyrophosphatase (2007), Biochemistry, 46, 1228-1239.
[Rodina 2007a] Rodina, E.V.; Vorobyeva, N.N.; Kurilova, S.A.; Sitnik, T.S.; Nazarova, T.I. ATP as effector of inorganic pyrophosphatase of Escherichia coli. The role of residue Lys112 in binding effectors (2007), Biochemistry (Moscow), 72, 100-108.
[Sitnik 2007] Sitnik, T.S.; Avaeva, S.M. Binding of substrate at the effector site of pyrophosphatase increases the rate of its hydrolysis at the active site (2007), Biochemistry (Moscow), 72, 68-76.
[Gomez-Garcia 2007] Gomez-Garcia, M.R.; Losada, M.; Serrano, A. Comparative biochemical and functional studies of family I soluble inorganic pyrophosphatases from photosynthetic bacteria (2007), FEBS J., 274, 3948-3959.
[Panda 2007b] Panda, H.; Pandey, R.S.; Debata, P.R.; Supakar, P.C. Cloning, expression, and functional analysis of rat liver cytosolic inorganic pyrophosphatase gene and characterization of its functional promoter (2007), Gene Expr., 14, 13-22.
[Fabrichniy 2007] Fabrichniy, I.P.; Lehtioe, L.; Tammenkoski, M.; Zyryanov, A.B.; Oksanen, E.; Baykov, A.A.; Lahti, R.; Goldman, A. A trimetal site and substrate distortion in a family II inorganic pyrophosphatase (2007), J. Biol. Chem., 282, 1422-1431.
[Samygina 2007] Samygina, V.R.; Moiseev, V.M.; Rodina, E.V.; Vorobyeva, N.N.; Popov, A.N.; Kurilova, S.A.; Nazarova, T.I.; Avaeva, S.M.; Bartunik, H.D. Reversible inhibition of Escherichia coli inorganic pyrophosphatase by fluoride: trapped catalytic intermediates in cryo-crystallographic studies (2007), J. Mol. Biol., 366, 1305-1317.
[Gao 2008] Gao, R.; Xue, C.; Yuan, L.; Zhang, J.; Li, Z.; Xue, Y.; Feng, H. Purification and characterization of pyrophosphatase from bighead carp (Aristichthys nobilis) (2008), Lebensm. Wiss. Technol., 41, 254-261.
[de Graaf 2006] de Graaf, B.H.; Rudd, J.J.; Wheeler, M.J.; Perry, R.M.; Bell, E.M.; Osman, K.; Franklin, F.C.; Franklin-Tong, V.E. Self-incompatibility in Papaver targets soluble inorganic pyrophosphatases in pollen (2006), Nature, 444, 490-493.
[Navarro-De la Sancha 2007] Navarro-De la Sancha, E.; Coello-Coutino, M.P.; Valencia-Turcotte, L.G.; Hernandez-Dominguez, E.E.; Trejo-Yepes, G.; Rodriguez-Sotres, R. Characterization of two soluble inorganic pyrophosphatases from Arabidopsis thaliana (2007), Plant Sci., 172, 796-807.
[Chao 2006] Chao, T.; Huang, H.; Tsai, J.; Huang, C.; Sun, Y. Kinetic and structural properties of inorganic pyrophosphatase from the pathogenic bacterium Helicobacter pylori (2006), Proteins, 65, 670-680.
[Rodina 2009] Rodina, E.V.; Samygina, V.R.; Vorobyeva, N.N.; Sitnik, T.S.; Kurilova, S.A.; Nazarova, T.I. Structural and kinetic features of family I inorganic pyrophosphatase from Vibrio cholerae (2009), Biochemistry (Moscow), 74, 734-742.
[Lee 2009a] Lee, H.S.; Cho, Y.; Kim, Y.J.; Lho, T.O.; Cha, S.S.; Lee, J.H.; Kang, S.G. A novel inorganic pyrophosphatase in Thermococcus onnurineus NA1 (2009), FEMS Microbiol. Lett., 300, 68-74.
[Lee 2009b] Lee, H.S.; Kim, Y.J.; Lee, J.H.; Kang, S.G. Identification and characterization of inorganic pyrophosphatase and PAP phosphatase from Thermococcus onnurineus NA1 (2009), J. Bacteriol., 191, 3415-3419.
[Benini 2011] Benini, S.; Wilson, K. Structure of the Mycobacterium tuberculosis soluble inorganic pyrophosphatase Rv3628 at pH 7.0 (2011), Acta Crystallogr. Sect. F, 67, 866-870.
[Huang 2011] Huang, H.; Patskovsky, Y.; Toro, R.; Farelli, J.D.; Pandya, C.; Almo, S.C.; Allen, K.N.; Dunaway-Mariano, D. Divergence of structure and function in the haloacid dehalogenase enzyme superfamily: Bacteroides thetaiotaomicron BT2127 is an inorganic pyrophosphatase (2011), Biochemistry, 50, 8937-8949.
[Ilias 2011] Ilias, M.; White, S.A.; Young, T.W. Isoleucine 259 and isoleucine 260 residues in Streptococcus gordonii soluble inorganic pyrophosphatase play an important role in enzyme activity (2011), J. Biosci. Bioeng., 112, 8-13.
[Manabe 2011] Manabe, F.; Shoun, H.; Wakagi, T. Conserved residues in membrane-bound acid pyrophosphatase from Sulfolobus tokodaii, a thermoacidophilic archaeon (2011), Extremophiles, 15, 359-364.
[Hughes 2012] Hughes, R.C.; Coates, L.; Blakeley, M.P.; Tomanicek, S.J.; Langan, P.; Kovalevsky, A.Y.; Garcia-Ruiz, J.M.; Ng, J.D. Inorganic pyrophosphatase crystals from Thermococcus thioreducens for X-ray and neutron diffraction (2012), Acta Crystallogr. Sect. F, 68, 1482-1487.
[Gajadeera 2015] Gajadeera, C.S.; Zhang, X.; Wei, Y.; Tsodikov, O.V. Structure of inorganic pyrophosphatase from Staphylococcus aureus reveals conformational flexibility of the active site (2015), J. Struct. Biol., 189, 81-86.
[Tezuka 2015] Tezuka, Y.; Herai, N.; Inomata, Y.; Kagami, K.; Yamauchi, J.; Nishigori, H.; Sanbe, A. Upregulation of inorganic pyrophosphatase 1 as a JNK phosphatase in hypothyroid embryonic chick cerebellum (2015), Life Sci., 128, 94-100.
[Galizzi 2013] Galizzi, M.; Bustamante, J.M.; Fang, J.; Miranda, K.; Soares Medeiros, L.C.; Tarleton, R.L.; Docampo, R. Evidence for the role of vacuolar soluble pyrophosphatase and inorganic polyphosphate in Trypanosoma cruzi persistence (2013), Mol. Microbiol., 90, 699-715.
[Yi 2012] Yi, Y.J.; Sutovsky, M.; Kennedy, C.; Sutovsky, P. Identification of the inorganic pyrophosphate metabolizing, ATP substituting pathway in mammalian spermatozoa (2012), PLoS ONE, 7, e34524.
[Kohn 2012] Kohn, G.; Delvaux, D.; Lakaye, B.; Servais, A.C.; Scholer, G.; Fillet, M.; Elias, B.; Derochette, J.M.; Crommen, J.; Wins, P.; Bettendorff, L. High inorganic triphosphatase activities in bacteria and mammalian cells: identification of the enzymes involved (2012), PLoS ONE, 7, e43879.
[Ginting 2014a] Ginting, E.L.; Iwasaki, S.; Maeganeku, C.; Motoshima, H.; Watanabe, K. Expression, purification, and characterization of cold-adapted inorganic pyrophosphatase from psychrophilic Shewanella sp. AS-11 (2014), Prep. Biochem. Biotechnol., 44, 480-492.
[Zhang 2003] Zhang, J.; Zhang, Y.; Inouye, M. Thermotoga maritima MazG protein has both nucleoside triphosphate pyrophosphohydrolase and pyrophosphatase activities (2003), J. Biol. Chem., 278, 21408-21414 .
[McMillan 2016] McMillan, L.J.; Hepowit, N.L.; Maupin-Furlow, J.A. Archaeal inorganic pyrophosphatase displays robust activity under high-salt conditions and in organic solvents (2016), Appl. Environ. Microbiol., 82, 538-548 .
[Anashkin 2019] Anashkin, V.A.; Orlov, V.N.; Lahti, R.; Baykov, A.A. An arginine residue involved in allosteric regulation of cystathionine beta-synthase (CBS) domain-containing pyrophosphatase (2019), Arch. Biochem. Biophys., 662, 40-48 .
[Anashkin 2016] Anashkin, V.A.; Salminen, A.; Vorobjeva, N.N.; Lahti, R.; Baykov, A.A. An asparagine residue mediates intramolecular communication in nucleotide-regulated pyrophosphatase (2016), Biochem. J., 473, 2097-2107 .
[Grzechowiak 2019] Grzechowiak, M.; Ruszkowski, M.; Sliwiak, J.; Szpotkowski, K.; Sikorski, M.; Jaskolski, M. Crystal structures of plant inorganic pyrophosphatase, an enzyme with a moonlighting autoproteolytic activity (2019), Biochem. J., 476, 2297-2319 .
[Baykov 2017] Baykov, A.A.; Anashkin, V.A.; Salminen, A.; Lahti, R. Inorganic pyrophosphatases of family II - two decades after their discovery (2017), FEBS Lett., 591, 3225-3234 .
[He 2017] He, R.; Yu, G.; Han, X.; Han, J.; Li, W.; Wang, B.; Huang, S.; Cheng, X. ThPP1 gene, encodes an inorganic pyrophosphatase in Thellungiella halophila, enhanced the tolerance of the transgenic rice to alkali stress (2017), Plant Cell Rep., 36, 1929-1942 .
[Jamwal 2017] Jamwal, A.; Yogavel, M.; Abdin, M.Z.; Jain, S.K.; Sharma, A. Structural and biochemical characterization of apicomplexan inorganic pyrophosphatases (2017), Sci. Rep., 7, 5255 .